MNXR196571: protocatechuate 2,3-dioxygenase

Reaction: 3,4-dihydroxybenzoate + O2 = 2-hydroxy-5-carboxymuconate-6-semialdehyde + H(+)
Mass and charge balanced.
Compounds:
- 3,4-dihydroxybenzoate (MNXM1137687; chebi:36241), C7H5O4, charge -1, SMILES O=C([O-])C1=CC(O)=C(O)C=C1
- O2 (MNXM735438; chebi:15379), O2, charge 0, SMILES O=O
- 2-hydroxy-5-carboxymuconate-6-semialdehyde (MNXM1369704; seedM:cpd23103), C7H4O6, charge -2, SMILES O=CC(C=CC(=O)C(=O)[O-])C(=O)[O-]
- H(+) (MNXM1; mnx:PROTON), H, charge 1, SMILES [H+]

The same reaction in each source database:
- ModelSEED rxn21189 (protocatechuate 2,3-dioxygenase; RXN-10882.c): O2 + Protocatechuate = H+ + 2-hydroxy-5-carboxymuconate-6-semialdehyde
- ModelSEED rxn45990: O2 + Protocatechuate = H+ + (2Z,4Z)-2-hydroxy-5-carboxymuconate-6-semialdehyde
